Organism: Xylella fastidiosa (strain Temecula1 / ATCC 700964)

Sub-pathway: (R)-lactate from methylglyoxal
Step 2 of 2: Hydroxyacylglutathione hydrolase, gene gloB (PD_1220), UniProt Q87C74, EC 3.1.2.6
  an S-(2-hydroxyacyl)glutathione + H2O = a 2-hydroxy carboxylate + glutathione + H(+) [RHEA:21864]
  Cofactors: Zn(2+)
  Function: Thiolesterase that catalyzes the hydrolysis of S-D-lactoyl-glutathione to form glutathione and D-lactic acid.
  Evidence for the pathway: by sequence model

Pathway: methylglyoxal degradation (secondary metabolite metabolism) in Xylella fastidiosa (strain Temecula1 / ATCC 700964).
